LHX1: pathway-derived functional interactions
Reactome functional interaction network. Organism: Homo sapiens.

- LHX1 is acted on by [expression control] CTBP2, TCF12.
- LHX1 is functionally linked, without direction, to [same reaction] BMP4, CTNNB1, FGF2, HNF1B, OSR1, PAX2.